Relations between molecules in a Homo sapiens pathway from PathBank.
Pathway Commons derived these pairs by rule from the database's reactions. Any PMIDs belong to those reactions, and may not test the pair.

- CBS catalyses a step that precedes the step catalysed by CTH [PMID 681363, 6456763, 10052942, 10212249, 11524006, 19261609 and 1 more].
- water is consumed under control of CTH.
- Each of L-serine, homocysteine is consumed under control of CBS.
- L-cystathionine is consumed under control of CTH [PMID 10212249, 10727430, 15189131, 19261609].
- water is used to produce 2-oxobutanoic acid, L-cysteine, ammonia.
- L-serine is used to produce water; L-cystathionine [PMID 681363, 9790750].
- homocysteine is used to produce L-cystathionine, water.
- L-cystathionine is used to produce 2-oxobutanoic acid, ammonia [PMID 10212249, 19261609]; L-cysteine [PMID 10727430, 15189131].
- CBS controls production of water; L-cystathionine [PMID 10052942, 11524006].
- CTH controls production of ammonia [PMID 6456763, 10212249, 11578145, 16037612, 16444005, 17451884 and 2 more]; L-cysteine [PMID 10727430, 15189131]; 2-oxobutanoic acid [PMID 6456763, 10212249, 11578145, 16037612, 16444005, 19261609].
- water reacts with L-cystathionine.
- L-serine reacts with homocysteine.

Genes (2): CBS, CTH
Small molecules (7): 2-oxobutanoic acid; L-cystathionine; L-cysteine; L-serine; ammonia; homocysteine; water

Pathway: Homocystinuria, Cystathionine beta-Synthase Deficiency